Organism: Homo sapiens
Category: Metabolite Pathway / Drug Action

Summary
Argatroban is a synthetic direct thrombin inhibitor it is recommended for people who have a risk for heparin-induced thrombocytopenia (HIT). The mechanism of action is done by inhibiting thrombin-catalyzed reactions like fibrin formation, it inhibits prothrombin so that fibrin cannot form stopping the formation of a clot. Argatroban is metabolized by the liver through hydroxylation and aromatization. Commonly administered through intravenous injection with a half-life of 30 - 60 minutes and is primarily excreted through the feces, bile and urine. It can interact with food products so it is best to avoid herbs and supplements with anticoagulant and antiplatelet activity such as garlic, ginger, bilberry, danshen, piracetam and ginkgo biloba. Extreme caution with grapefruit products as grapefruit inhibits CYP3A4 metabolism, this enzyme is responsible for metabolizing argatroban leading to increased concentration in the blood. Extreme caution should also be taken with St. John's Wort as it can interact with the drug.

Proteins
Coagulation factor VII (F7, P08709); Tissue factor (F3, P13726); Coagulation factor IX (F9, P00740); Prothrombin (F2, P00734); Coagulation factor VIII (F8, P00451); Coagulation factor V (F5, P12259); Coagulation factor X (F10, P00742); Plasminogen (PLG, P00747)

Compounds and other labels in the diagram
Argatroban; Calcium

References
PMID 10226408, PMID 10353669, PMID 10362188, PMID 6688357, PMID 2990550, PMID 14702039, PMID 2318848, PMID 3030813, PMID 14574404

Pathway: Argatroban Action Pathway (SMP0126440, PW128038)